Peroxisome proliferator-activated receptor alpha activation leading to early life stage mortality via reduced adenosine triphosphate
Adverse outcome pathway 612, AOP-Wiki. Short name: PPARα activation leading to ELS mortality via reduced ATP

Abstract:
This Adverse Outcome Pathway (AOP) describes the mechanistic linkage between activation of peroxisome proliferator-activated receptor alpha (PPARα) and increased mortality during early developmental stages in fish. The molecular initiating event (MIE) involves chemical activation of PPARα, leading to enhanced fatty acid β-oxidation, disrupted oxidative phosphorylation (OXPHOS) coupling, ATP depletion, loss of vascular integrity, hemopericardium, and ultimately early life stage mortality. This AOP integrates molecular, biochemical, and apical endpoints relevant to energy metabolism and cardiovascular development. It provides a mechanistically coherent framework for understanding developmental toxicity of peroxisome proliferators, including certain per- and polyfluoroalkyl substances (PFAS), and supports application of new approach methodologies (NAMs) and read-across strategies in ecological risk assessment.

Events in order:
1. Molecular initiating event: Activation, PPARα [molecular level]
2. Key event: Increase, Fatty acid beta-oxidation [cellular level]
3. Key event: Decrease, Coupling of oxidative phosphorylation [cellular level]
4. Key event: Decrease, Adenosine triphosphate pool [cellular level]
5. Key event: Decrease, Vascular integrity [tissue level]
6. Key event: Increase, Hemopericardium [organ level]
7. Adverse outcome: Increase, Early Life Stage Mortality [individual level]

Causal links:
- Activation, PPARα -> Increase, Fatty acid beta-oxidation (adjacent)
- Increase, Fatty acid beta-oxidation -> Decrease, Coupling of oxidative phosphorylation (adjacent)
- Decrease, Coupling of oxidative phosphorylation -> Decrease, Adenosine triphosphate pool (adjacent)
- Decrease, Adenosine triphosphate pool -> Decrease, Vascular integrity (adjacent)
- Decrease, Vascular integrity -> Increase, Hemopericardium (adjacent)
- Increase, Hemopericardium -> Increase, Early Life Stage Mortality (adjacent)

Taxa (evidence): zebrafish
Life stages: Embryo, Juvenile
Sex: Unspecific

Background:
This AOP was developed to capture the conserved mitochondrial and metabolic perturbations following PPARα activation observed in multiple species. Peroxisome proliferators, including PFAS and phthalates, activate PPARα and induce transcriptional programs that increase β-oxidation of fatty acids. Excessive β-oxidation perturbs mitochondrial homeostasis, resulting in oxidative stress, ATP depletion, and vascular defects. These mechanisms are consistent with observed early life stage lethality in zebrafish and other fish models exposed to PPARα agonists. The AOP contributes to the expanding network of metabolism-centered AOPs and provides biological context for developmental toxicity mechanisms without relying on animal testing.

Development strategy:
Data were identified through systematic searches of PubMed, AOP-Wiki, and OECD databases (2010–2025) using combinations of the following keywords: PPARα, fatty acid oxidation, oxidative phosphorylation, ATP depletion, vascular integrity, hemopericardium, developmental toxicity, zebrafish, PFAS, phthalate, peroxisome proliferator. Inclusion criteria required mechanistic or quantitative evidence linking key events (KEs) in vertebrate embryos or early juvenile stages. Empirical data from in vitro bioassays, zebrafish embryos, and rodent models were considered. The weight of evidence was evaluated using the OECD principles of AOP development—biological plausibility, essentiality, and empirical support.

Evidence for chemical initiation (Activation, PPARα):
Fibrates are ligands of PPARα (Staels et al. 1998).
Phthalates
MHEP (CAS 4376-20-9) directly binds in vitro to PPARα (Lapinskas et al. 2005) and activates this receptor in transactivation assays PPARα (Lapinskas et al. 2005), (Maloney and Waxman 1999), (Hurst and Waxman 2003), (Bility et al. 2004), (Lampen, Zimnik, and Nau 2003), (Venkata et al. 2006) ]. DEHP (CAS 117-81-7) has not been found to bind and activate PPARα (Lapinskas et al. 2005), (Maloney and Waxman 1999). However, the recent studies shown activation of PPARα (ToxCastTM Data).
Notably, PPARα are responsive to DEHP in vitro as they are translocated to the nucleus (in primary Sertoli cells) (Dufour et al. 2003), (Bhattacharya et al. 2005). Expression of PPARα [mRNA and protein] has been reported to be also modulated by phthtalates: (to be up-regulated in vivo upon DEHP treatment (Xu et al. 2010) and down-regulated by Diisobutyl phthalate (DiBP) (Boberg et al. 2008)).
Perfluorooctanoic Acid (PFOA) is known to activate PPARα (Vanden Heuvel et al. 2006).
Organotin
Tributyltin (TBT) activates all three heterodimers of PPAR with RXR, primarily through its interaction with RXR (le Maire et al. 2009)

Regulatory relevance (Increase, Early Life Stage Mortality):
Poor early life stage survival is an endpoint of major relevance to environmental regulators, as it is likely to lead to population decline. Early-life stage, acute and chronic test guidelines have been established by the Organisation for Economic Co-operation and Development (OECD), U.S. Environmental Protection Agency (EPA) and Environment and Climate Change Canada (ECCC), and are currently used in risk assessments to set limits for safe exposures. Aquatic test guidlines are most prevalent and include OECD210, OECD229, EPA850.1400 and ECCC EPS 1/RM/28 for fish and OECD241 for frogs.

Overall assessment:
This AOP is biologically coherent and supported by moderate-to-strong empirical data across molecular and organismal levels. The essentiality of upstream events (PPARα activation and increased β-oxidation) is well supported by experimental data using PPARα knockouts and pharmacological antagonists. Downstream events, such as decreased ATP levels, compromised vascular integrity, and hemopericardium, have been observed across diverse PPARα activators in fish embryos, indicating reproducibility. However, quantitative relationships between intermediate KEs and mortality remain incompletely defined. The AOP has moderate confidence overall and is applicable for screening-level hazard identification, read-across, and developmental toxicity prioritization.

Domain of applicability:
-
Taxa: Primarily teleost fish (e.g., Danio rerio, Oryzias latipes); mechanistic plausibility extends to other vertebrates.
-
Life stage: Embryonic and early larval development.
-
Sex: Not sex-specific at early life stages.
-
Biological systems: Liver, muscle, and cardiovascular systems.

Essentiality of the key events:
Key Event | Essentiality Evidence | Type of Evidence
PPARα activation (MIE) | Knockdown or knockout of ppara in zebrafish prevents β-oxidation induction and metabolic effects following exposure to PPARα agonists. | Direct
Increased fatty acid β-oxidation | Chemical inhibitors (e.g., etomoxir) of β-oxidation prevent ATP depletion and vascular effects. | Direct
Decreased coupling of OXPHOS | Reduced mitochondrial efficiency and ROS generation precede ATP loss and morphological abnormalities. | Indirect
Decreased ATP pool | ATP supplementation or metabolic rescue mitigates vascular and cardiac defects. | Direct
Decreased vascular integrity | Vascular permeability assays correlate strongly with cardiac edema and mortality outcomes. | Indirect
Increased hemopericardium | Observed consistently in PPARα agonist-exposed embryos; severity predicts mortality. | Indirect
Increased early life stage mortality (AO) | Apical endpoint following cumulative mitochondrial and vascular dysfunction. | Outcome

Weight of evidence:
Biological Plausibility
High. The pathway aligns with well-characterized PPARα-mediated transcriptional regulation of energy metabolism. Excessive β-oxidation generates ROS and perturbs mitochondrial homeostasis, leading to ATP depletion and vascular collapse, consistent with observed early life stage mortality.
Empirical Support
Moderate. Numerous studies report coherent concentration–response relationships between upstream and downstream KEs. Zebrafish embryos exposed to PFAS (e.g., HFPO-DA, PFOA) or fibrates (e.g., clofibrate) exhibit transcriptional activation of ppara target genes, mitochondrial dysfunction, hemopericardium, and mortality.
Quantitative Understanding
Low to moderate. While dose–response data exist for individual KEs, quantitative linkage functions (KERs) are not yet formalized. The AOP can be qualitatively modeled but lacks a complete mathematical framework.

Known modulating factors:
Modulating Factor (MF) | Influence or Outcome | KER(s) Involved
Energy/nutrient availability | Limited glucose or lipid substrates reduce β-oxidation flux and lower ATP depletion severity; conversely, high lipid load enhances PPARα activation and downstream metabolic disruption. | PPARα activation (increase) → Fatty acid β-oxidation (increase); β-oxidation (increase) → Coupling of OXPHOS (decrease)
Antioxidant capacity | Elevated antioxidant defenses (e.g., glutathione, SOD, catalase) buffer ROS generated by excessive β-oxidation and OXPHOS uncoupling, mitigating ATP loss and vascular effects. | Coupling of OXPHOS (decrease) → ATP pool (decrease); ATP pool (decrease) → Vascular integrity (decrease)
Oxygen availability | Hypoxia limits oxidative metabolism, reducing ROS formation and ATP depletion; hyperoxia or increased oxygen tension enhances oxidative damage and mitochondrial uncoupling. | Coupling of OXPHOS (decrease) → ATP pool (decrease)
Temperature | Elevated temperature accelerates mitochondrial respiration and energy turnover, intensifying ATP depletion and vascular damage. | β-oxidation (increase) → OXPHOS coupling (decrease); ATP pool (decrease) → Vascular integrity (decrease)
Developmental stage | Early embryos are more vulnerable due to higher energy demand and immature mitochondrial and antioxidant systems. | ATP pool (decrease) → Vascular integrity (decrease); Vascular integrity (decrease) → Hemopericardium (increase)
Mitochondrial density and efficiency | Tissues with high mitochondrial density (heart, liver, muscle) show more pronounced energy depletion and structural defects. | OXPHOS coupling (decrease) → ATP pool (decrease); ATP pool (decrease) → Vascular integrity (decrease)
Chemical lipophilicity | Lipophilic compounds bioaccumulate in lipid-rich embryonic ti |

Quantitative considerations:
Limited quantitative KERs available. Correlative evidence suggests that ≥40–50% reduction in ATP levels is associated with severe vascular leakage and increased mortality probability.

Potential applications:
-
Supports read-across of PPARα-activating chemicals (e.g., PFAS, fibrates, phthalates).
-
Enables in vitro-to-in vivo extrapolation through metabolic biomarkers (e.g., β-oxidation gene expression, ATP depletion).
-
Applicable to screening-level developmental toxicity assessments in non-animal frameworks (e.g., NGRA, IATA).
-
May inform adverse outcome network linkages with hepatic steatosis and mitochondrial dysfunction AOPs.